Rasgrp1 (MGI:MGI:1314635)
GO-CAM causal activity model. Organism: Mus musculus.

Annotated activities:
- Rasgrp1 acts causally upstream of or within regulation of phosphatidylinositol 3-kinase/protein kinase B signal transduction [PMID 17190838]
- Rasgrp1 acts causally upstream of or within secretory granule localization (occurs in mast cell) [PMID 17190838]
- Rasgrp1 acts causally upstream of or within mast cell degranulation (occurs in bone marrow) [PMID 17190838]
- Rasgrp1 acts causally upstream of or within activation of GTPase activity (occurs in mast cell) [PMID 17190838]
- Rasgrp1 acts causally upstream of or within inflammatory response to antigenic stimulus [PMID 17190838]
- Rasgrp1 acts causally upstream of or within cytokine production (occurs in mast cell; occurs in bone marrow) [PMID 17190838]
- Rasgrp1 acts causally upstream of or within vesicle transport along microtubule (occurs in mast cell) [PMID 17190838]